Gpr183 (MGI:MGI:2442034)
Organism: Mus musculus
Type: Gene Ontology causal activity model

Annotated activities:
- Gpr183 acts causally upstream of or within leukocyte chemotaxis [direct assay: PMID 25348153]